The interaction between metabolic pathways and signalling involving reactive oxygen species, K+ and Ca+2 in fibre development
Updates on molecular mechanisms in the development of branched trichome in Arabidopsis and nonbranched in cotton. Zhi Wang, et al. Plant Biotechnol J. 2019 Sep;17(9):1706-1722. PMC6686129, F5

The interaction between metabolic pathways and signalling involving reactive oxygen species, K+ and Ca+2 in fibre development. ROS, K+ and Ca+2 play positive roles and mutually regulate fibre development. Ca2+ deficiency (whitening) induces K+ accumulation through CIPK6 to regulate fibre development; on the other hand, excessive Ca2+ (reddening) promotes calcium sensor CaM7 function and ROS accumulation, and increasing ROS also facilitate the K+ accumulation by KT1/KT2 function. Furthermore, sucrose functions downstream of ROS to involve the fibre development. Therefore, the homeostasis of K+ and Ca+2 contents in the cell is vital for fibre development. SPS (sucrose‐phosphate synthase) and SUS (sucrose synthase) regulate the sucrose synthesis and degradation, respectively. An annexin, GhAnn2, function upstream of the Ca2+pathway in mediating fibre development.
